MNXR104208: Galactose/N-acetylglucosamine 6-O-sulfotransferase, Golgi apparatus

Reaction: adenosine 3',5'-bisphosphate + Keratan sulfate I biosynthesis, precursor 20 = 3'-phosphoadenylyl sulfate + Keratan sulfate I biosynthesis, precursor 19
Not balanced or not checked.
Compounds:
- adenosine 3',5'-bisphosphate (MNXM1103458; chebi:58343), C10H11N5O10P2, charge -4, SMILES NC1=NC=NC2=C1N=CN2[C@@H]1O[C@H](COP(=O)([O-])[O-])[C@@H](OP(=O)([O-])[O-])[C@H]1O
- Keratan sulfate I biosynthesis, precursor 20 (MNXM11957; biggM:ksi_pre20)
- 3'-phosphoadenylyl sulfate (MNXM1104555; chebi:58339), C10H11N5O13P2S, charge -4, SMILES NC1=NC=NC2=C1N=CN2[C@@H]1O[C@H](COP(=O)([O-])OS(=O)(=O)[O-])[C@@H](OP(=O)([O-])[O-])[C@H]1O
- Keratan sulfate I biosynthesis, precursor 19 (MNXM11955; biggM:ksi_pre19)

The same reaction in each source database:
- BiGG S6T9g (Galactose/N-acetylglucosamine 6-O-sulfotransferase, Golgi apparatus): H+ + Keratan sulfate I biosynthesis, precursor 20 + Adenosine 3',5'-bisphosphate = Keratan sulfate I biosynthesis, precursor 19 + 3'-Phosphoadenylyl sulfate
